Curated chemical-gene interactions, Comparative Toxicogenomics Database
Organism: Rattus

Interactions in context:
- the compound inhibits the reaction [ABCB11 protein affects the import of Taurocholic Acid] (PMID 15901796)

Compound: Atorvastatin (MeSH D000069059)
